phenylacetyl-Phe-Ser-Arg-N-(2,4-dinitrophenyl)ethylenediamine
organism not stated, Comparative Toxicogenomics Database, MeSH C414353

Phenylacetyl-Phe-Ser-Arg-N-(2,4-dinitrophenyl)ethylenediamine results in decreased activity of protein:
- KLK1 (PMID 10882395)
